Organism: Prochlorococcus marinus (strain SARG / CCMP1375 / SS120)

Sub-pathway: L-glutamate 5-semialdehyde from L-glutamate
Step 1 of 2: Glutamate 5-kinase, gene proB (Pro_0864), UniProt Q7VC78, EC 2.7.2.11
  L-glutamate + ATP = L-glutamyl 5-phosphate + ADP [RHEA:14877]
  Location: Cytoplasm
  Function: Catalyzes the transfer of a phosphate group to glutamate to form L-glutamate 5-phosphate.
  Evidence for the pathway: by sequence model
Step 2 of 2: Gamma-glutamyl phosphate reductase, gene proA (Pro_1071), UniProt Q7VBM1, EC 1.2.1.41
  L-glutamate 5-semialdehyde + phosphate + NADP(+) = L-glutamyl 5-phosphate + NADPH + H(+) [RHEA:19541]
  Location: Cytoplasm
  Function: Catalyzes the NADPH-dependent reduction of L-glutamate 5-phosphate into L-glutamate 5-semialdehyde and phosphate. The product spontaneously undergoes cyclization to form 1-pyrroline-5-carboxylate.
  Evidence for the pathway: by sequence model

Pathway: L-proline biosynthesis (amino-acid biosynthesis) in Prochlorococcus marinus (strain SARG / CCMP1375 / SS120).
